Receptor: JAM2
Organism: Homo sapiens
Protein name: Junctional adhesion molecule B

Ligands in cell-cell communication lists:
- F11R (Junctional adhesion molecule A): listed by Baccin 2019 (via LIANA), CellCall (via LIANA), CellChatDB (via LIANA), ConnectomeDB2025, ICELLNET v2, NicheNet v1, NicheNet v2, connectomeDB2020; Cell adhesion; plasma membrane ligand; inferred from the human pair; PMID 25119047
- JAM3 (Junctional adhesion molecule C): listed by Baccin 2019 (via LIANA), CellCall (via LIANA), CellChatDB (via LIANA), ConnectomeDB2025, NicheNet v1, NicheNet v2, connectomeDB2020; plasma membrane ligand; PMID 24357068
- JAM2 (Junctional adhesion molecule B): listed by CellChatDB v2, ICELLNET v2, NicheNet v1, NicheNet v2; JAM signalling; cell-cell contact; KEGG: hsa04514; Cell adhesion; PMID 35922511
- ITGA4 (Integrin alpha-4): listed by Cellinker (via LIANA), NicheNet v1; predicted
- ITGA4+ITGB1: listed by Baccin 2019 (via LIANA)
- ITGB1 (Integrin beta-1): listed by NicheNet v1; predicted
- PARD3 (Partitioning defective 3 homolog): listed by Cellinker (via LIANA)
- TJP1 (Tight junction protein 1): listed by Cellinker (via LIANA)